Androgenic-inducible miRNAs involved in the process of BC progression
MicroRNAs and Androgen Receptor: Emerging Players in Breast Cancer. Erika Bandini, et al. Front Genet. 2019;10:203. PMC6433747, F1

Androgenic-inducible miRNAs involved in the process of BC progression. (A) In Luminal A BC cells, DHT treatment induces an androgen-related miRNA-mRNA pathway, involving miR-363 and its possible target gene IQWD1. In the presence of high levels of androgens, a IQWD1 feed-forward regulation activates its own AR-mediated expression (), and miR-363 significantly increased. Under relatively low level of DHT, IQWD1 is negatively regulated by miR-363. (B) In MA and TNBC cells, the DHT administration results in an androgen-induced AR activating signal pathway which upregulates let-7 expression and negatively regulates CMYC and KRAS that are targets of let-7. (C) In TNBC cells, the lncRNA ARNILA is negatively regulated by AR after DHT treatment, causing a decreased adsorption of miR-204 which in turn inhibits Sox4 expression, a gene known to promote EMT. (D) In TNBC cells, DHT induces upregulation of miR-328-3p with concomitantly decrease of its target CD44, diminishing EMT, migration and adhesion.

Possible Homo sapiens genes, matched automatically to the figure's text: AR, KRAS, ARNILA, SOX4, CD44
